Transport systems of one family in the Transporter Classification Database (Porters (uniporters, symporters, antiporters)).

Substrates: phospholipid
Protein: PTPMT1 (Q8WUK0) - Phosphatidylglycerophosphatase and protein-tyrosine phosphatase 1 - Homo sapiens (Human)

Substrates: phospholipid
Protein: G1KA79

The entry described above is Family 2.A.137 (TC 2.A.137).